Bioinformatics analysis of BUB1 expression and gene regulation network in lung adenocarcinoma
Bioinformatics analysis of BUB1 expression and gene regulation network in lung adenocarcinoma. Luyao Wang, et al. Transl Cancer Res. 2020 Aug;9(8):4820-4833. PMC8797391, F9

KEGG pathway (LinkedOmics; GSEA). (A) KEGG pathway annotations of the cell cycle pathway; (B) KEGG pathway annotations of the oocyte meiosis; (C) KEGG pathway annotations of the DNA replication. KEGG, Kyoto Encyclopedia of Genes and Genomes.

Candidate Homo sapiens genes, from OCR of the figure and alias matching: LAP, MAL, GAL, FER
